Relations of Homo sapiens CCDC102A in Comparative Toxicogenomics Database, through Pathway Commons
Pathway Commons computed the links between genes from records about chemicals. Many just mean that two genes share a chemical or a treatment in the cited papers.

CCDC102A has its expression controlled by NOG [PMID 27188386].
CCDC102A has its state changed by CXCL8 [PMID 25435355, 28238931]; HSPA1A [PMID 25435355, 31730894].
CCDC102A is affected by 2-methylcholine [PMID 21179406]; FR900359 [PMID 37730182]; acrylamide [PMID 32763439]; aristolochic acid A [PMID 33212167]; atrazine [PMID 22378314]; benzo[a]pyrene [PMID 25435355, 27901495]; cisplatin [PMID 27392435]; coumarin [PMID 35688186]; cytarabine [PMID 21198554]; dorsomorphin [PMID 27188386]; mercury dibromide [PMID 26272509, 27188386]; methyl methanesulfonate [PMID 23649840, 26011545]; phenylmercury acetate [PMID 26272509, 27188386]; sulforaphane [PMID 31838189]; sunitinib [PMID 31533062]; valproic acid [PMID 23179753, 24383497, 25979313, 26272509, 27188386, 28001369 and 1 more].